Ocfentanil hydrochloride (USAN)
KEGG drug D05217

Properties:
  Formula: C22H27FN2O2. HCl
  Exact mass: 406.1823
  Mol weight: 406.92

Efficacy:
  Analgesic (narcotic), Opioid receptor agonist

Targets:
  OPRM1

Pathways of the targets:
  Neuroactive ligand-receptor interaction (hsa04080)

Class:
  Neuropsychiatric agent
  DG01564  Opioid receptor agonist
  DG01563  mu-Opioid receptor agonist
  Analgesic
  DG01984  Opioid analgesics

Classification:
  Drug groups > Neuropsychiatric agent > DG01564  Opioid receptor agonist > DG01563  mu-Opioid receptor agonist
  Drug groups > Analgesic > DG01984  Opioid analgesics
  Target-based classification of drugs > G Protein-coupled receptors > Rhodopsin family > Opioid > OPRM1
  Narcotics and psychotropics in Japan [br08308.html] > Narcotics by Cabinet Order Article 1 (163 substances)

Comment:
  Phenylpiperidine derivative

Cross-references:
  CAS: 112964-97-3
  PubChem: 47206936
  LigandBox: D05217
